pipecolic acid
Rattus norvegicus, Comparative Toxicogenomics Database, MeSH C031345

Effects on cell and tissue processes:
- [Cisplatin affects amino acid metabolic process] which results in increased abundance of pipecolic acid, in Serum (PMID 39182635)
- [Indomethacin affects heterocycle metabolic process] which results in increased abundance of pipecolic acid, in Serum (PMID 36868495)
- [acetosulfame affects metabolic process] which results in increased abundance of pipecolic acid, in Feces (PMID 35588986)
- [Saccharin affects metabolic process] which results in increased abundance of pipecolic acid, in Feces (PMID 35588986)
